Protein lipoylation via endogenous pathway in Oleidesulfovibrio alaskensis (strain ATCC BAA-1058 / DSM 17464 / G20) (Desulfovibrio alaskensis)

Class: Protein modification

Sub-pathway: protein N(6)-(lipoyl)lysine from octanoyl-[acyl-carrier-protein]
Step 1 of 2: Octanoyltransferase, gene lipB (Dde_2713), UniProt Q30XT7, EC 2.3.1.181
  octanoyl-[ACP] + L-lysyl-[protein] = N(6)-octanoyl-L-lysyl-[protein] + holo-[ACP] + H(+) [RHEA:17665]
  Location: Cytoplasm
  Function: Catalyzes the transfer of endogenously produced octanoic acid from octanoyl-acyl-carrier-protein onto the lipoyl domains of lipoate-dependent enzymes. Lipoyl-ACP can also act as a substrate although octanoyl-ACP is likely to be the physiological substrate.
  Evidence for the pathway: by sequence model
Step 2 of 2: Lipoyl synthase, gene lipA (Dde_2714), UniProt Q30XT6, EC 2.8.1.8
  [[Fe-S] cluster scaffold protein carrying a second [4Fe-4S](2+) cluster] + N(6)-octanoyl-L-lysyl-[protein] + 2 oxidized [2Fe-2S]-[ferredoxin] + 2 S-adenosyl-L-methionine + 4 H(+) = [[Fe-S] cluster scaffold protein] + N(6)-[(R)-dihydrolipoyl]-L-lysyl-[protein] + 4 Fe(3+) + 2 hydrogen sulfide + 2 5'-deoxyadenosine + 2 L-methionine + 2 reduced [2Fe-2S]-[ferredoxin] [RHEA:16585]
  Cofactors: [4Fe-4S] cluster
  Location: Cytoplasm
  Evidence for the pathway: by sequence model
